Pathway figure: Interplay of NRF2 in Kupffer cells and HSCs during the progression of chronic liver disease
Paper: The Roles of NFR2-Regulated Oxidative Stress and Mitochondrial Quality Control in Chronic Liver Diseases. Jeong-Su Park, et al. Antioxidants (Basel). 2023 Nov;12(11). PMC10669501, F2
Candidate Homo sapiens genes, from OCR of the figure and alias matching: KEAP1, TGFBI, SMAD2, SMAD3

Caption: The interplay of NRF2 in Kupffer cells and HSCs during the progression of chronic liver disease. In the context of CLD, elevated levels of ROS play a pivotal role in amplifying inflammation. An increase in ROS accelerates the degradation of IκB, a natural inhibitor of NF-κB. Therefore, more NF-κB translocates to the nucleus, fostering the production of pro-inflammatory and growth factors such as IL-1B, IL-6, and TNF-a. Kupffer cells then secrete these cytokines, among which growth factors are recognized by hepatic stellate cells (HSC) via receptors. This recognition process subsequently triggers the formation of SMAD complexes that migrate to the nucleus, promoting fibrotic responses. NRF2 has a dual role in both inhibiting the pro-inflammatory NF-κB signaling pathway and modulating HSC activation. NRF2 prevents the degradation of IκB and curtails the translocation of NF-κB. This transcription factor further dampens the inflammatory landscape by inhibiting the release of pro-inflammatory cytokines and bolstering the formation of IL-10, an anti-inflammatory cytokine. Specifically, within HSCs, NRF2 thwarts the formation of fibrosis-promoting SMAD complexes and diminishes the expression of fibrogenic mediators like PDGF, CTGF, and ET-1. All graphical figures are created by using BioRender (https://biorender.com; accessed on 27 September 2023).
